PRODH2 (Homo sapiens): relations recorded in Recon X
These relations were computed from reaction records, so a cited paper may support only one of the underlying steps.

PRODH2 catalyses a step that follows the step catalysed by ABCA1 [PMID 10192398, 11458019, 14770309, 14770310]; CLTRN [PMID 10192398, 11458019, 15632147, 18195088, 18400692, 19657969]; FLAD1 [PMID 10192398, 16643857, 17049878]; HACD1 [PMID 8602861, 8661012, 10192398, 10395894, 10721716, 11458019 and 1 more]; HACD2 [PMID 8602861, 8661012, 10192398, 10395894, 10721716, 11458019 and 1 more]; LHPP [PMID 10192398, 14977409, 17466261]; MTMR1 [PMID 10192398, 14977409, 17466261]; MTMR2 [PMID 10192398, 14977409, 17466261]; MTMR6 [PMID 10192398, 14977409, 17466261]; PEPD [PMID 2317925, 10192398, 11458019, 14580160, 15552267, 18340504]; PLPP1 [PMID 10192398, 14977409, 17466261]; PLPP2 [PMID 10192398, 14977409, 17466261]; PLPP3 [PMID 10192398, 14977409, 17466261]; SGPP1 [PMID 10192398, 14977409, 17466261]; SGPP2 [PMID 10192398, 14977409, 17466261]; SLC36A1 [PMID 10192398, 11390972, 11458019, 11959859]; SLC38A1 [PMID 10192398, 10747860, 10891391, 10930503, 11325958, 11342143 and 2 more]; SLC38A2 [PMID 10192398, 10747860, 10891391, 10930503, 11325958, 11342143 and 2 more]; SLC38A4 [PMID 10192398, 10747860, 10891391, 10930503, 11325958, 11342143 and 2 more]; SLC6A20 [PMID 10192398, 11458019, 15632147, 18195088, 18400692, 19657969]; SLC6A7 [PMID 10192398, 11458019, 12719981]; SLC7A5 [PMID 10192398, 11458019, 14770309, 14770310]; SLC7A6 [PMID 10192398, 11458019, 14770309, 14770310]; TRNT1 [PMID 10192398, 14977409, 17466261].
PRODH2 controls consumption of FAD [PMID 10192398]; L-proline [PMID 10192398, 11458019].
PRODH2 controls production of 1-pyrroline-5-carboxylate [PMID 10192398, 11458019].